Pathway figure: Signalling pathways associated with PRDXs and hypothetical illustration of PRDXs in mouse spermatozoa
Paper: Peroxiredoxin activity is a major landmark of male fertility. Do-Yeal Ryu, et al. Sci Rep. 2017;7:17174. PMC5719347, F7
Candidate Homo sapiens genes, from OCR of the figure and alias matching: EGFR, FAS, GSTP1, GLRX, PRDX1, MAP3K9, PRDX2, SRXN1, PRDX6, NOS1, PRDX3, TST
Candidate Mus musculus genes, from OCR of the figure and alias matching: Egfr, Fas, Gstp1, Glrx, Prdx1, Map3k9, Prdx2, Srxn1, Prdx6, Nos1, Prdx3, Tst, pid

Caption: Signalling pathways associated with PRDXs and hypothetical illustration of PRDXs in mouse spermatozoa. (A) Protein-protein interactions, cellular regulations, and associated diseases related to PRDX activity illustrated using the Pathway Studio program. (B) Hypothetical illustration demonstrates the effect of conoidin A on sperm function and fertilisation. Conoidin A decreases PRDX activity in spermatozoa, which is associated with the alteration of several sperm functions, including motility, viability, and capacitation status, perhaps as a consequence of altered reactive oxygen species (ROS), DNA fragmentation index (DFI), mitochondrial membrane potential (MMP), ATP levels, PKA activity, and tyrosine phosphorylation. All of these changes ultimately affect fertilisation and early embryonic development.
